Corynebacterium tuberculostearicum strain DSM 44922 (BioModels MODEL2407310001): Cysteine and methionine metabolism
Organism: Corynebacterium tuberculostearicum
20 reactions and 19 genes.
The model assigns no subsystems; reactions are grouped by the KEGG pathway of their KEGG reaction, so a group may be only a fragment of its pathway.

1. Aspartate-semialdehyde dehydrogenase (ASAD), EC 1.2.1.11
   L-Aspartate 4-semialdehyde + NADP+ + Phosphate <-> 4-Phospho-L-aspartate + H+ + NADPH  (cytosol)
   Genes: WP_005327109.1

2. Aspartate kinase (ASPK), EC 2.7.2.4
   L-Aspartate + ATP <-> 4-Phospho-L-aspartate + ADP  (cytosol)
   Genes: WP_179387282.1

3. L-methionine-S-oxide reductase (METSOXR1), EC 1.8.4.13, 1.8.4.14
   L-Methionine Sulfoxide + Reduced thioredoxin -> H2O + L-Methionine + Oxidized thioredoxin  (cytosol)
   Genes: WP_005325956.1 or I6I74_RS05175 or (WP_005325956.1 and WP_179387157.1) or (I6I74_RS05175 and WP_179387157.1)

4. Methionine adenosyltransferase (METAT), EC 2.5.1.6
   ATP + H2O + L-Methionine -> S-Adenosyl-L-methionine + Phosphate + Diphosphate  (cytosol)
   Genes: WP_179386546.1

5. Homocysteine S-methyltransferase (HCYSMT), EC 2.1.1.10
   S-Adenosyl-L-methionine + L-Homocysteine -> S-Adenosyl-L-homocysteine + H+ + L-Methionine  (cytosol)
   Genes: WP_049377658.1

6. S-adenosylhomocysteine nucleosidase (AHCYSNS), EC 3.2.2.9
   S-Adenosyl-L-homocysteine + H2O -> Adenine + S-Ribosyl-L-homocysteine  (cytosol)
   Genes: WP_179387057.1

7. S-ribosylhomocysteine cleavage enzyme (RHCCE), EC 4.4.1.21
   S-Ribosyl-L-homocysteine -> 4,5-dihydroxy-2,3-pentanedione + L-Homocysteine  (cytosol)
   Genes: WP_086588932.1

8. Adenosylhomocysteinase (AHCi), EC 3.3.1.1
   S-Adenosyl-L-homocysteine + H2O <-> Adenosine + L-Homocysteine  (cytosol)

9. Methionine synthase (METS), EC 2.1.1.13
   5-Methyltetrahydrofolate + L-Homocysteine -> H+ + L-Methionine + 5,6,7,8-Tetrahydrofolate  (cytosol)
   Genes: WP_179387197.1

10. 5 methyltetrahydropteroyltriglutamate homocysteine S methyltransferase (MHPGLUT), EC 2.1.1.14
   L-Homocysteine + 5 Methyltetrahydropteroyltri L glutamate C25H36N8O12 -> Tetrahydropteroyltri L glutamate C24H34N8O12 + L-Methionine  (cytosol)
   Genes: WP_179387197.1

11. O succinylhomoserine lyase  H2S (SHSL2), EC 2.5.1.-, 2.5.1.48
   Hydrogen sulfide + O-Succinyl-L-homoserine <-> L-Homocysteine + Succinate + H+  (cytosol)

12. Serine O-acetyltransferase (SERAT), EC 2.3.1.30
   Acetyl-CoA + L-Serine <-> O-Acetyl-L-serine + CoA  (cytosol)
   Genes: WP_179386942.1

13. Cysteine synthase (CYSS), EC 2.5.1.47, 2.5.1.65
   O-Acetyl-L-serine + Hydrogen sulfide -> Acetate + L-Cysteine + H+  (cytosol)
   Genes: WP_005325832.1

14. O-succinylhomoserine lyase (L-cysteine) (SHSL1), EC 2.5.1.48
   L-Cysteine + O-Succinyl-L-homoserine -> L-Cystathionine + H+ + Succinate  (cytosol)
   Genes: WP_005327269.1

15. Cystathionine b-lyase (CYSTL), EC 4.4.1.8
   L-Cystathionine + H2O -> L-Homocysteine + Ammonium + Pyruvate  (cytosol)
   Genes: WP_179386842.1

16. O succinylhomoserine lyase  elimination   reversible (SHSL4r), EC 2.5.1.48, 4.2.99.9
   H2O + O-Succinyl-L-homoserine -> 2-Oxobutanoate + H+ + Ammonium + Succinate  (cytosol)
   Genes: WP_005327269.1

17. L-Serine hydro-lyase (SERHL), EC 4.3.1.17
   L-Serine -> 2-Aminoacrylate + H2O  (cytosol)
   Genes: I6I74_RS00045 and WP_179386603.1

18. Homoserine dehydrogenase (NADPH) (HSDy), EC 1.1.1.3
   L-Aspartate 4-semialdehyde + H+ + NADPH -> L-Homoserine + NADP+  (cytosol)
   Genes: WP_005323406.1

19. Homoserine O trans acetylase (HSERTA), EC 2.3.1.31
   Acetyl-CoA + L-Homoserine -> O Acetyl L homoserine + CoA  (cytosol)
   Genes: WP_179387423.1

20. O acetylhomoserine  thiol  lyase (AHSERL2), EC 2.5.1.49
   O Acetyl L homoserine + Hydrogen sulfide -> Acetate + H+ + L-Homocysteine  (cytosol)
   Genes: WP_179387424.1

Genes: WP_179387057.1, WP_179387424.1, WP_005327109.1, WP_179387282.1, WP_005325832.1, WP_179386842.1, WP_049377658.1, WP_179387423.1, WP_179386546.1, WP_179387197.1, WP_005325956.1, I6I74_RS05175, WP_179387157.1, WP_086588932.1, WP_179386942.1, WP_005327269.1, I6I74_RS00045, WP_179386603.1, WP_005323406.1